Ortholog: membrane-bound hydrogenase subunit alpha
KEGG ortholog K18016
Symbol: mbhL
EC: 1.12.7.2

## Reactions catalysed
  2 Reduced ferredoxin + 2 H+ <=> Hydrogen + 2 Oxidized ferredoxin (R00019)

## Functional classification
  KEGG Orthology (KO) > Not Included in Pathway or Brite > Unclassified: metabolism > Enzymes with EC numbers
  Enzymes > 1. Oxidoreductases > 1.12  Acting on hydrogen as donor > 1.12.7  With an iron-sulfur protein as acceptor > 1.12.7.2  ferredoxin hydrogenase

## Cross-references
  GO: 0008901

## References
  Sapra R et al. Purification and characterization of a membrane-bound hydrogenase from the hyperthermophilic archaeon Pyrococcus furiosus. J Bacteriol 182:3423-8 (2000) doi:10.1128/JB.182.12.3423-3428.2000
